Target: PTGDR2
Organism: Homo sapiens
Identifier: Q9Y5Y4
Protein name: Prostaglandin D2 receptor 2

Regulation collected from pathway and interaction resources:
PTGDS complex acts on PTGDR2 [CellChatDB, CellPhoneDB; PMID 21508345, 34949672]
HPGDS (Hematopoietic prostaglandin D synthase) activates PTGDR2 [HPMR, Wang; PMID 12895599]
PTGS2 (Prostaglandin G/H synthase 2) activates PTGDR2 [CellTalkDB, EMBRACE, Fantom5, HPMR, Ramilowski2015, Wang, connectomeDB2020, iTALK; PMID 11208866]
Signalling regulators without a cited paper, each acts on PTGDR2: AKR1C3 [CellChatDB, CellPhoneDB]
AR (Androgen receptor) regulates transcription of PTGDR2 [HTRIdb; PMID 20610535]
TBX21 (T-box transcription factor TBX21) represses transcription of PTGDR2 [TRRUST, DoRothEA confidence D; PMID 14500650]
448457 acts on PTGDR2 [Guide2Pharma; PMID 12466225, 16256979]
5280360 acts on PTGDR2 [Guide2Pharma; PMID 12466225]
5280363 acts on PTGDR2 [Guide2Pharma; PMID 12466225]
5280884 acts on PTGDR2 [Guide2Pharma; PMID 12466225]

Intercellular roles and location: cell surface, extracellular, intracellular, plasma membrane, plasma membrane transmembrane, receptor, transmembrane